# Adhesion G protein-coupled receptors, subfamily F
Organism: Homo sapiens
Source: HGNC, mainclass

Members (5):
ADGRF1, ADGRF2P, ADGRF3, ADGRF4, ADGRF5